Candidate Homo sapiens genes, from OCR of the figure and alias matching: RFC1, GSTM1, MTHFR

Caption: Metabolism of chemotherapeutic drugs-related gene polymorphisms. In cancer cells 5-FU is converted to 5-fluorodeoxyuridine monophosphate (5-FdUMP). 5-FdUMP inhibits the DNA synthesis by competing with deoxyuridine monophosphate (dUMP) for binding to thymidylate synthase (TS) in a complex that is stabilized by the reduced folate 5,10-methylene tetrahydrofolate. 5-FU can also inhibit RNA synthesis in a pathway that involves its metabolism to 5-fluorouridinemonophosphate (5-FUMP) and subsequent conversion to 5-fluorouridine triphosphate (5-FUTP) via 5-fluorouridine diphosphate (5-FUDP). The main effect of cyclophosphamide is due to its metabolite phosphoramide mustard that forms DNA crosslinks both between and within DNA strands at guanine N-7 positions (known as interstrand and intrastrand crosslinkages, respectively). This is irreversible and leads to cell apoptosis. Anthracyclines inhibit DNA and RNA synthesis by intercalating between base pairs of the DNA/RNA strand, thus preventing the replication of rapidly growing cancer cells. In addition, they can generate reactive oxygen species (ROS) damaging DNA, proteins and cell membranes. Glutathione S-transferases (GSTs) catalyse the detoxification of alkylating agents used in chemotherapy and/or ROS
Paper: Influence of chemotherapeutic drug-related gene polymorphisms on toxicity and survival of early breast cancer patients receiving adjuvant chemotherapy. Vienna Ludovini, et al. BMC Cancer. 2017;17:502. PMC5530465, F1
Pathway figure: Metabolism of chemotherapeutic drugs-related gene polymorphisms
